Regulon: NagR regulon
Organism: Shewanella sp MR-7
Source: RegPrecise 3
Regulator type: Transcription factor
Regulation mode: repressor
Size: 20 genes in 9 operons
Method: comparative genomics reconstruction; positions are relative to the first gene's start codon
Biological process: N-acetylglucosamine utilization
Effector: N-acetylglucosamine
Regulator family: LacI
Regulator locus tag: Shewmr7_3025
Regulog: NagR - Shewanellaceae

Regulated operons:
Operon SO0854-SO0853-SO0852-SO0851-SO0850
  Site: TATGACAACGTTGTCAAA at -91 (score 5.4)
  SO0854 (Shewmr7_3312): Type IV pilus biogenesis protein PilE
  SO0853 (Shewmr7_3313): Type IV fimbrial biogenesis protein FimT
  SO0852 (Shewmr7_3314): Type IV fimbrial biogenesis protein PilV
  SO0851 (Shewmr7_3315): prepilin-type cleavage/methylation-like protein
  SO0850 (Shewmr7_3316): Type IV fimbrial biogenesis protein PilX
Operon chiA
  Site: AATGACAACGTTGTCATT at -212 (score 6.6)
  chiA (Shewmr7_2888): Chitinase (EC 3.2.1.14)
Operon cbp
  Site: TTTGACAGCGCTGTCTTT at -300 (score 5.2)
  cbp (Shewmr7_0947): Chitn and N-acetylglucosamine-binding protein A
Operon nagR
  Site: GCTGACAACGCTGTCGGC at -96 (score 5.1)
  nagR (Shewmr7_3025): Transcriptional regulator of N-acetylglucosamine utilization, LacI family
Operon duf81
  Site: TGTGACAACGCTGTCTTT at -68 (score 5.2)
  duf81 (Shewmr7_3021): protein of unknown function DUF81
Operon pilM-mcp_nag-hex
  Site: AATGACAACGCTGTCATC at -294 (score 6.4)
  pilM (Shewmr7_3020): homolog of type IV pilus assembly protein PilM
  mcp_nag (Shewmr7_3019): N-acetylglucosamine regulated methyl-accepting chemotaxis protein
  hex (Shewmr7_3018): Beta-hexosaminidase (EC 3.2.1.52)
Operon omp_nag-trpX-sapC
  Sites: GCCGACAGCGTTGTCAGC at -348 (score 5.1); CATGACAGCGTTGTCATT at -74 (score 6.2)
  omp_nag (Shewmr7_3024): N-acetylglucosamine-regulated TonB-dependent outer membrane receptor
  trpX (Shewmr7_3023): Tryptophan halogenase
  sapC (Shewmr7_3022): Peptide transport system permease protein sapC (TC 3.A.1.5.5)
Operon nagP
  Site: AATGACAGCGTTGTCTTT at -178 (score 6.1)
  nagP (Shewmr7_3013): N-acetylglucosamine transporter, NagP
Operon nagK-nagB2-nagA-nagX
  Site: AATGACAACGCTGTCATT at -114 (score 6.4)
  nagK (Shewmr7_3017): N-acetylglucosamine kinase of eukaryotic type (EC 2.7.1.59)
  nagB2 (Shewmr7_3016): Glucosamine-6-phosphate deaminase [isomerizing], alternative (EC 3.5.99.6)
  nagA (Shewmr7_3015): N-acetylglucosamine-6-phosphate deacetylase (EC 3.5.1.25)
  nagX (Shewmr7_3014): N-acetylglucosamine related transporter, NagX
